Regulon: AraR regulon
Species: Pediococcus pentosaceus ATCC 25745
Database: RegPrecise 3
Biological process: Arabinose utilization
Effector: Arabinose
Regulator family: GntR/Others
Regulator locus tag: PEPE_0157
Regulog: AraR - Lactobacillaceae
Regulator type: Transcription factor
Regulation mode: repressor
Size: 4 genes in 1 operons
Method: comparative genomics reconstruction; positions are relative to the first gene's start codon

Regulated operons:
Operon araE-araK-araD-araA
  Sites: AAATTCATCCTAACAAATTT at -121 (score 4.5); TGACTTGTCCGTATAAATAT at -89 (score 6.1)
  araE (PEPE_0162): L-arabinose-proton symporter
  araK (PEPE_0163): Ribulokinase (EC 2.7.1.16)
  araD (PEPE_0164): L-ribulose-5-phosphate 4-epimerase (EC 5.1.3.4)
  araA (PEPE_0165): L-arabinose isomerase (EC 5.3.1.4)
